Pathway: isopentenyl diphosphate biosynthesis via DXP pathway
Organism: Burkholderia thailandensis (strain ATCC 700388 / DSM 13276 / CCUG 48851 / CIP 106301 / E264)

Class: Isoprenoid biosynthesis

Sub-pathway: isopentenyl diphosphate from 1-deoxy-D-xylulose 5-phosphate
Step 1 of 6: 1-deoxy-D-xylulose 5-phosphate reductoisomerase, gene dxr (BTH_I2033), UniProt Q2SWZ2, EC 1.1.1.267
  1-deoxy-D-xylulose 5-phosphate + NADPH + H(+) => 2-C-methyl-D-erythritol 4-phosphate + NADP(+) [RHEA:13717]
  Cofactors: Mg(2+), Mn(2+)
  Function: Catalyzes the NADPH-dependent rearrangement and reduction of 1-deoxy-D-xylulose-5-phosphate (DXP) to 2-C-methyl-D-erythritol 4-phosphate (MEP).
  Evidence for the pathway: by sequence model
Step 2 of 6: 2-C-methyl-D-erythritol 4-phosphate cytidylyltransferase, gene ispD (BTH_I2089), UniProt Q2SWT6, EC 2.7.7.60
  2-C-methyl-D-erythritol 4-phosphate + CTP + H(+) = 4-CDP-2-C-methyl-D-erythritol + diphosphate [RHEA:13429]
  Evidence for the pathway: by sequence model
Step 3 of 6: 4-diphosphocytidyl-2-C-methyl-D-erythritol kinase, gene ispE (BTH_I0476), UniProt Q2T1B6, EC 2.7.1.148
  4-CDP-2-C-methyl-D-erythritol + ATP = 4-CDP-2-C-methyl-D-erythritol 2-phosphate + ADP + H(+) [RHEA:18437]
  Function: Catalyzes the phosphorylation of the position 2 hydroxy group of 4-diphosphocytidyl-2C-methyl-D-erythritol.
  Evidence for the pathway: by sequence model
Step 4 of 6: 2-C-methyl-D-erythritol 2,4-cyclodiphosphate synthase, gene ispF (BTH_I2090), UniProt Q2SWT5, EC 4.6.1.12
  4-CDP-2-C-methyl-D-erythritol 2-phosphate = 2-C-methyl-D-erythritol 2,4-cyclic diphosphate + CMP [RHEA:23864]
  Cofactors: a divalent metal cation
  Evidence for the pathway: by sequence model
